Reaction: Reduced acceptor + dihydroxyacetone = glycerol + Acceptor
Not balanced or not checked.
Compounds:
- Reduced acceptor (MNXM1102419; keggC:C00030)
- dihydroxyacetone (MNXM460; chebi:16016), C3H6O3, charge 0, SMILES O=C(CO)CO
- glycerol (MNXM89612; chebi:17754), C3H8O3, charge 0, SMILES OCC(O)CO
- Acceptor (MNXM8975; keggC:C00028)

The same reaction in each source database:
- KEGG: Glycerol + Acceptor <=> Glycerone + Reduced acceptor

Names: glycerol:(acceptor) 1-oxidoreductase; glycerol:acceptor 2-oxidoreductase; glycerol dehydrogenase (acceptor)
EC numbers: 1.1.99.22 (glycerol dehydrogenase (acceptor))
Source identifiers: KEGG R01045
MetaNetX MNXR106801
